Pathway figure: NA mechanisms
Paper: Recent Advances in Molecular Mechanisms of Nucleoside Antivirals. Polina N. Kamzeeva, et al. Curr Issues Mol Biol. 2023 Aug;45(8). PMC10453654, F31
Automatic matches of the figure's words to Homo sapiens gene names (unchecked): AHCY, ACSM3, CTAA1, LNPEP, SERPINB6, HACD1, CAP1, SORBS1, BRD4, CAP2

Caption: NA mechanisms. Red arrows represent inhibitory action of NAs and green ones show activation of a metabolic pathway. ISG—interferon-stimulated genes; RdRp—RNA-dependent RNA polymerase; MT—methyltransferase; SAHH—S-adenosyl-L-homocysteine hydrolase; SAH—S-adenosyl-L-homocysteine; SAM—S-adenosylmethionine; Ad—adenosine
